UMP biosynthesis via de novo pathway in Staphylococcus aureus (strain JH1)

Class: Pyrimidine metabolism

Sub-pathway: (S)-dihydroorotate from bicarbonate
Step 1 of 3: Carbamoyl phosphate synthase large chain, gene carB (SaurJH1_1287), UniProt A6U122, EC 6.3.4.16, 6.3.5.5
  hydrogencarbonate + L-glutamine + 2 ATP + H2O = carbamoyl phosphate + L-glutamate + 2 ADP + phosphate + 2 H(+) [RHEA:18633]
  hydrogencarbonate + NH4(+) + 2 ATP = carbamoyl phosphate + 2 ADP + phosphate + 2 H(+) [RHEA:18029]
  Cofactors: Mg(2+), Mn(2+)
  Evidence for the pathway: by sequence model
Step 2 of 3: Aspartate carbamoyltransferase catalytic subunit, gene pyrB (SaurJH1_1284), UniProt A6U119, EC 2.1.3.2
  carbamoyl phosphate + L-aspartate = N-carbamoyl-L-aspartate + phosphate + H(+) [RHEA:20013]
  Evidence for the pathway: by sequence model
